TRAIL signaling pathway

Organism: Homo sapiens
Source: NCI-Nature Pathway Interaction Database trail_pathway

Outcomes:
- positive regulation of NF-kappaB transcription factor activity: positive regulators: TRAIL/TRAILR4
- JNK cascade: positive regulators: TRAIL/TRAILR4
- cell death: positive regulators: ceramide

Steps (the source gives no order; links and order are inferred where one step's product is used by another):

Step 1. Complex assembly
Reaction: TRAIL (trimer) [extracellular region] + TRAILR1 (trimer) [integral to membrane] -> TRAIL/TRAILR1 [integral to membrane]
Where:
  TRAIL (trimer) = complex of 3 TRAIL (TNFSF10)
  TRAILR1 (trimer) = complex of 3 TRAILR1 (TNFRSF10A)
  TRAIL/TRAILR1 = complex of 3 TRAILR1 (TNFRSF10A), 3 TRAIL (TNFSF10)
Evidence (PubMed): 9082980
Leads to: step 8, step 2

Step 2. Complex assembly
Reaction: TRAIL/TRAILR1 [integral to membrane] + FADD -> TRAIL/TRAILR1/FADD [integral to membrane]
Where:
  TRAIL/TRAILR1/FADD = complex of 3 TRAILR1 (TNFRSF10A), FADD, 3 TRAIL (TNFSF10)
Evidence (PubMed): 10894160, 10894161, 10783243
Leads to: step 3, step 7

Step 3. Complex assembly
Reaction: TRAIL/TRAILR1/FADD [integral to membrane] + RIP (RIPK1) + TRADD -> TRAIL/TRAILR1/FADD/TRADD/RIP [integral to membrane]
Where:
  TRAIL/TRAILR1/FADD/TRADD/RIP = complex of 3 TRAILR1 (TNFRSF10A), FADD, RIP (RIPK1), 3 TRAIL (TNFSF10), TRADD
Evidence (PubMed): 9430227, 16940186, 10958661
Leads to: step 6, step 4

Step 4. Complex assembly
Reaction: TRAF2 + TRAIL/TRAILR1/FADD/TRADD/RIP [integral to membrane] -> TRAIL/TRAILR1/FADD/TRADD/RIP/TRAF2 [integral to membrane]
Where:
  TRAIL/TRAILR1/FADD/TRADD/RIP/TRAF2 = complex of 3 TRAILR1 (TNFRSF10A), FADD, RIP (RIPK1), 3 TRAIL (TNFSF10), TRADD, TRAF2
Evidence (PubMed): 10958661, 10521444
Leads to: step 5

Step 5.
Reaction: MEKK1 (MAP3K1) -> MEKK1 (MAP3K1) {active, O-phospho-L-threonine at 1400, O-phospho-L-threonine at 1412}
Catalyst: TRAIL/TRAILR1/FADD/TRADD/RIP/TRAF2 [integral to membrane]
Evidence (PubMed): 10521444
Leads to: step 16

Step 6.
Reaction: IKK complex {form 3} -> IKK complex {active, form 1}
Catalyst: TRAIL/TRAILR1/FADD/TRADD/RIP [integral to membrane]
Positive regulators: the process negative regulation of caspase activity
Where:
  IKK complex {form 3} = complex of NEMO (IKBKG) {O-phospho-L-serine at 85, ubiquitinylated lysine at 277, ubiquitinylated lysine at 309}, IKK alpha (CHUK), IKK beta (IKBKB)
  IKK complex {active, form 1} = complex of NEMO (IKBKG) {O-phospho-L-serine at 85, ubiquitinylated lysine at 277, ubiquitinylated lysine at 309}, IKK alpha (CHUK), IKK beta (IKBKB)
Evidence (PubMed): 9430227, 11461927, 10958661
Leads to: step 19

Step 7. Complex assembly
Reaction: 2 Caspase 10 (CASP10) -> Caspase 10 (tetramer) {active}
Catalyst: TRAIL/TRAILR1/FADD [integral to membrane]
Where:
  Caspase 10 (tetramer) {active} = complex of 2 Caspase 10 p23/17 (CASP10), 2 Caspase 10 p12 (CASP10)
Evidence (PubMed): 9311998, 9242610
Leads to: step 21

Step 8. Complex assembly
Reaction: TRAIL/TRAILR1 [integral to membrane] + DAP3/GTP -> TRAIL/TRAILR1/DAP3/GTP [integral to membrane]
Where:
  DAP3/GTP = complex of DAP3, GTP
  TRAIL/TRAILR1/DAP3/GTP = complex of 3 TRAILR1 (TNFRSF10A), DAP3, 3 TRAIL (TNFSF10), GTP
Evidence (PubMed): 11376335
Leads to: step 9

Step 9. Complex assembly
Reaction: FADD + TRAIL/TRAILR1/DAP3/GTP [integral to membrane] -> TRAIL/TRAILR1/DAP3/GTP/FADD [integral to membrane]
Where:
  TRAIL/TRAILR1/DAP3/GTP/FADD = complex of 3 TRAILR1 (TNFRSF10A), DAP3, FADD, 3 TRAIL (TNFSF10), GTP
Evidence (PubMed): 11376335
Leads to: step 27, step 10

Step 10. Complex assembly
Reaction: 2 Caspase 8 (CASP8) -> Caspase 8 (tetramer) {active}
Catalyst: TRAIL/TRAILR1/DAP3/GTP/FADD [integral to membrane]
Inhibited by: c-FLIP (CFLAR)
Where:
  Caspase 8 (tetramer) {active} = complex of 2 Caspase 8 p10 (CASP8), 2 Caspase 8 p18 (CASP8)
Evidence (PubMed): 9311998, 10894160, 11376335, 16940186, 15105837, 10894161, 10783243
Leads to: step 28, step 29

Step 11. Complex assembly
Reaction: TRAIL (trimer) [extracellular region] + TRAILR2 (trimer) [integral to membrane] -> TRAIL/TRAILR2 [integral to membrane]
Where:
  TRAILR2 (trimer) = complex of 3 TRAILR2 (TNFRSF10B)
  TRAIL/TRAILR2 = complex of 3 TRAILR2 (TNFRSF10B), 3 TRAIL (TNFSF10)
Evidence (PubMed): 9311998, 9242610
Leads to: step 12, step 23

Step 12. Complex assembly
Reaction: FADD + TRAIL/TRAILR2 [integral to membrane] -> TRAIL/TRAILR2/FADD [integral to membrane]
Where:
  TRAIL/TRAILR2/FADD = complex of 3 TRAILR2 (TNFRSF10B), FADD, 3 TRAIL (TNFSF10)
Evidence (PubMed): 10894160, 10894161, 10783243
Leads to: step 13, step 20, step 22

Step 13. Complex assembly
Reaction: RIP (RIPK1) + TRADD + TRAIL/TRAILR2/FADD [integral to membrane] -> TRAIL/TRAILR2/FADD/TRADD/RIP [integral to membrane]
Where:
  TRAIL/TRAILR2/FADD/TRADD/RIP = complex of 3 TRAILR2 (TNFRSF10B), FADD, RIP (RIPK1), 3 TRAIL (TNFSF10), TRADD
Evidence (PubMed): 9430227, 16940186
Leads to: step 14, step 18

Step 14. Complex assembly
Reaction: TRAIL/TRAILR2/FADD/TRADD/RIP [integral to membrane] + TRAF2 -> TRAIL/TRAILR2/FADD/TRADD/RIP/TRAF2 [integral to membrane]
Where:
  TRAIL/TRAILR2/FADD/TRADD/RIP/TRAF2 = complex of 3 TRAILR2 (TNFRSF10B), FADD, RIP (RIPK1), 3 TRAIL (TNFSF10), TRADD, TRAF2
Evidence (PubMed): 10958661, 10521444
Leads to: step 15

Step 15.
Reaction: MEKK1 (MAP3K1) -> MEKK1 (MAP3K1) {active, O-phospho-L-threonine at 1400, O-phospho-L-threonine at 1412}
Catalyst: TRAIL/TRAILR2/FADD/TRADD/RIP/TRAF2 [integral to membrane]
Evidence (PubMed): 10521444
Leads to: step 16

Step 16.
Reaction: MKK4 (MAP2K4) -> MKK4 (MAP2K4) {active, O-phospho-L-serine at 257, O-phospho-L-threonine at 261}
Compartment: cytoplasm
Catalyst: MEKK1 (MAP3K1) {active, O-phospho-L-threonine at 1400, O-phospho-L-threonine at 1412}
Evidence (PubMed): 10521444
Leads to: step 17

Step 17.
Reaction: Jnk1 (MAPK8) -> Jnk1 (MAPK8) {O-phospho-L-threonine at 183, O4'-phospho-L-tyrosine at 185}
Catalyst: MKK4 (MAP2K4) {active, O-phospho-L-serine at 257, O-phospho-L-threonine at 261} [cytoplasm]
Evidence (PubMed): 10958661, 10521444

Step 18.
Reaction: IKK complex {form 3} -> IKK complex {active, form 1}
Catalyst: TRAIL/TRAILR2/FADD/TRADD/RIP [integral to membrane]
Positive regulators: the process negative regulation of caspase activity
Evidence (PubMed): 9430227, 11461927, 10958661
Leads to: step 19

Step 19. Complex assembly
Inputs: IKK complex {active, form 1}

Step 20. Complex assembly
Reaction: 2 Caspase 10 (CASP10) -> Caspase 10 (tetramer) {active}
Catalyst: TRAIL/TRAILR2/FADD [integral to membrane]
Inhibited by: TRAILR4 (trimer) [integral to membrane]
Where:
  TRAILR4 (trimer) = complex of 3 TRAILR4 (TNFRSF10D)
Evidence (PubMed): 9311998, 16980609, 9242610, 16319225
Leads to: step 21

Step 21. Complex assembly
Inputs: Caspase 10 (tetramer) {active}

Step 22. Complex assembly
Reaction: 2 Caspase 8 (CASP8) -> Caspase 8 (tetramer) {active}
Catalyst: TRAIL/TRAILR2/FADD [integral to membrane]
Inhibited by: c-FLIP (CFLAR)
Evidence (PubMed): 9311998, 10894160, 16940186, 15105837, 10894161, 10783243
Leads to: step 28, step 29

Step 23.
Reaction: ASM (SMPD1) -> ASM (SMPD1) {active}
Catalyst: TRAIL/TRAILR2 [integral to membrane]
Positive regulators: the process response to oxidative stress
Evidence (PubMed): 16636669
Leads to: step 24

Step 24.
Reaction: sphingomyelin -> ceramide
Catalyst: ASM (SMPD1) {active}
Evidence (PubMed): 16636669
Leads to: step 25, cell death

Step 25.
Inputs: ceramide
Evidence (PubMed): 16636669

Step 26.
Reaction: Erk1-2 -> Erk1-2-active (MAPK3) {active}
Catalyst: TRAIL (trimer) [extracellular region]
Where:
  Erk1-2 = any of Erk1 (MAPK3), Erk2 (MAPK1)
  Erk1-2-active (MAPK3) {active} = any of Erk1 (MAPK3) {active, O-phospho-L-threonine at 201, O4'-phospho-L-tyrosine at 203}, Erk2 (MAPK1) {active, O-phospho-L-threonine at 182, O4'-phospho-L-tyrosine at 184}
Evidence (PubMed): 12668516, 11278665
Leads to: step 27

Step 27. Complex assembly
Reaction: 2 Caspase 8 (CASP8) -> Caspase 8 (tetramer) {active}
Catalyst: TRAIL/TRAILR1/DAP3/GTP/FADD [integral to membrane]
Inhibited by: Erk1-2-active (MAPK3) {active}
Evidence (PubMed): 9311998, 10894160, 11376335, 16940186, 10894161, 11278665, 10783243
Leads to: step 28, step 29

Step 28. Complex assembly
Inputs: Caspase 8 (tetramer) {active}

Step 29.
Reaction: RIP (RIPK1) -> RIP (cleaved) (RIPK1) {inactive}
Catalyst: Caspase 8 (tetramer) {active}
Evidence (PubMed): 10521396, 11461927

Step 30.
Reaction: PI3K Class IA family -> PI3K Class IA family {active}
Compartment: plasma membrane
Catalyst: TRAIL (trimer) [extracellular region]
Where:
  PI3K Class IA family = any of PI3K p110-beta/p85-beta, PI3K p110-alpha/p85-beta, PI3K {form 2}, PI3K-beta, PI3K p110-beta/p55-gamma, PI3K p110-delta/p85-beta, PI3K p110-delta/p55-gamma, PI3K p110-alpha/p55-gamma, PI3K-delta
  PI3K {form 2} = complex of P110-alpha (PIK3CA), PIK3R1
  PI3K-beta = complex of PIK3R1, p110-beta (PIK3CB)
  PI3K Class IA family {active} = any of PI3K p110-beta/p85-beta, PI3K p110-alpha/p85-beta, PI3K {form 2}, PI3K-beta, PI3K p110-beta/p55-gamma, PI3K p110-delta/p85-beta, PI3K p110-delta/p55-gamma, PI3K p110-alpha/p55-gamma, PI3K-delta
Evidence (PubMed): 12668516
Leads to: step 31

Step 31. Complex assembly
Inputs: PI3K Class IA family {active}
Compartment: plasma membrane

Step 32. Complex assembly
Reaction: TRAIL (trimer) [extracellular region] + TRAILR4 (trimer) [integral to membrane] -> TRAIL/TRAILR4 [integral to membrane]
Where:
  TRAIL/TRAILR4 = complex of 3 TRAILR4 (TNFRSF10D), 3 TRAIL (TNFSF10)
Evidence (PubMed): 9430226
Leads to: JNK cascade, positive regulation of NF-kappaB transcription factor activity

Step 33. Complex assembly
Reaction: TRAIL (trimer) [extracellular region] + TRAILR3 (trimer) -> TRAIL/TRAILR3 [membrane raft]
Where:
  TRAILR3 (trimer) = complex of 3 TRAILR3 (TNFRSF10C)
  TRAIL/TRAILR3 = complex of 3 TRAILR3 (TNFRSF10C), 3 TRAIL (TNFSF10)
Evidence (PubMed): 16980609, 9314565, 9242610

Members (25): CASP10, CASP8, CFLAR, CHUK, DAP3, FADD, IKBKB, IKBKG, MAP2K4, MAP3K1, MAPK1, MAPK3, MAPK8, PIK3CA, PIK3CB, PIK3R1, RIPK1, SMPD1, TNFRSF10A, TNFRSF10B, TNFRSF10C, TNFRSF10D, TNFSF10, TRADD, TRAF2